# MYF6
Type: protein
Organism: Homo sapiens
Identifier: P23409
Protein name: Myogenic factor 6

Targets:
- MYF6 up-regulates Skeletal_muscle_differentiation (phenotype) (indirect). PMID 8288123
- MYF6 up-regulates the activity of Skeletal_muscle_differentiation (phenotype) (indirect). PMID 7532173
- MYF6 increases the expression of DES by transcriptional regulation. PMID 8382796